PLCXD2 (Homo sapiens): relations recorded in Comparative Toxicogenomics Database
Pathway Commons computed the links between genes from records about chemicals. Many just mean that two genes share a chemical or a treatment in the cited papers.

PLCXD2 has its expression controlled by NOG [PMID 27188386].
PLCXD2 is affected by (-)-demecolcine [PMID 23649840]; Copper [PMID 20971185]; S-(1,2-dichlorovinyl)-L-cysteine [PMID 35811015]; Silver [PMID 26014281, 27131904]; aflatoxin B1 [PMID 27153756]; benzo[a]pyrene [PMID 32234424]; bisphenol A [PMID 31601247]; butanal [PMID 26079696]; calcitriol [PMID 16002434]; cisplatin [PMID 27392435]; dorsomorphin [PMID 27188386]; ethyl methanesulfonate [PMID 23649840]; formaldehyde [PMID 23649840]; fulvestrant [PMID 31601247]; irinotecan [PMID 18927307]; lipopolysaccharide [PMID 35811015]; methotrexate [PMID 24449571]; methyl methanesulfonate [PMID 23649840]; methylmercury chloride [PMID 28001369]; nickel atom [PMID 25583101]; nitrogen oxide [PMID 34941772]; paracetamol [PMID 26690555]; propanal [PMID 26079696]; sodium arsenite [PMID 34032870]; trichostatin A [PMID 24935251, 26272509, 27188386].
PLCXD2 is affected by urethane [PMID 28818685]; valproic acid [PMID 23179753, 24935251, 29154799].